Organism: Homo sapiens
Source: PhosphoSitePlus regulatory sites

Modified sites with a known effect (2):
- S271 phosphorylation: QGVVMAAsPGSLHSP | function: ubiquitination; intracellular localization | process: transcription, induced | PMID 21767532
- S277 phosphorylation: ASPGSLHsPQQLAEE | function: protein degradation; ubiquitination | PMID 11466319

Protein: CREM (cAMP responsive element modulator)
Protein type: DNA-binding; Transcription factor
UniProt: Q03060
